Ligand: Prl3d2
Organism: Mus musculus

Receptors in cell-cell communication lists:
1. Prlr (Prolactin receptor): listed by CellTalkDB; PMID 28245452